Possible Homo sapiens genes, matched automatically to the figure's text: CLTC, CLTA, CLTB, TFAP2A, GRK2

Caption: Schematic diagram of regulation of agonist-induced GPR109A internalization and trafficking in HEK-293 cells. Niacin (NA) binding to GPR109A activates the Gi family of heterotrimeric G proteins, leading to the dissociation of Gαi and Gβγ. Dissociated Gβγ subunit recruits GRK2 to catalyze the phosphorylation of GPR109A, followed by recruitment of arrestin3 to the receptor, which results in receptor internalization. PTX treatment not only blocks activation of the Gisignaling pathway but also inhibits agonist-induced GPR109A internalization.
Paper: Internalization of the Human Nicotinic Acid Receptor GPR109A Is Regulated by Gi, GRK2, and Arrestin3. Guo Li, et al. J Biol Chem. 2010 Jul 16;285(29):22605-22618. PMC2903394, FIGURE 9
Pathway figure: Schematic diagram of regulation of agonist-induced GPR109A internalization and trafficking in HEK-293 cells
